Relations of Homo sapiens NDUFA1 in Recon X, through Pathway Commons
Pathway Commons derived these pairs by rule from the database's reactions. Any PMIDs belong to those reactions, and may not test the pair.

NDUFA1 catalyses a step that follows the step catalysed by ABAT [PMID 2925663, 7721088, 8155713, 8269919, 8786138, 9417993 and 1 more]; ALDH1B1 [PMID 7180843, 10453733, 11047755, 19185523, 19185524]; ALDH2 [PMID 7180843, 10453733, 11047755, 19185523, 19185524]; ALDH3A2 [PMID 7180843, 10453733, 11047755, 19185523, 19185524]; ALDH7A1 [PMID 7180843, 10453733, 11047755, 19185523, 19185524]; ALDH9A1 [PMID 7180843, 10453733, 11047755, 19185523, 19185524]; CFAP410 [PMID 340460, 2115809, 2923620, 3338458, 7180843, 8401296 and 8 more]; COQ3 [PMID 1965190, 7180843, 7380842, 10777520, 11051212, 19185523 and 1 more]; ENTPD1 [PMID 3081514, 7180843, 19185523, 19185524]; ENTPD3 [PMID 3081514, 7180843, 19185523, 19185524]; ENTPD8 [PMID 3081514, 7180843, 19185523, 19185524]; LEFTY1 [PMID 3597357, 7180843, 9214289, 19185523, 19185524]; MARK1 [PMID 340460, 2115809, 2923620, 3338458, 7180843, 8401296 and 8 more]; PFKL [PMID 340460, 2115809, 2923620, 3338458, 7180843, 8401296 and 8 more]; PFKM [PMID 340460, 2115809, 2923620, 3338458, 7180843, 8401296 and 8 more]; PFKP [PMID 340460, 2115809, 2923620, 3338458, 7180843, 8401296 and 8 more]; PYCR1 [PMID 3597357, 7180843, 9214289, 19185523, 19185524]; PYCR2 [PMID 3597357, 7180843, 9214289, 19185523, 19185524]; PYCR3 [PMID 3597357, 7180843, 9214289, 19185523, 19185524]; VNN1 [PMID 7180843, 10453733, 11047755, 19185523, 19185524]; VNN2 [PMID 7180843, 10453733, 11047755, 19185523, 19185524]; VNN3P [PMID 7180843, 10453733, 11047755, 19185523, 19185524].
NDUFA1 catalyses a step that precedes the step catalysed by ABAT [PMID 2925663, 7721088, 8155713, 8269919, 8786138, 9417993 and 1 more]; ALDH1B1 [PMID 7180843, 10453733, 11047755, 19185523, 19185524]; ALDH2 [PMID 7180843, 10453733, 11047755, 19185523, 19185524]; ALDH3A2 [PMID 7180843, 10453733, 11047755, 19185523, 19185524]; ALDH7A1 [PMID 7180843, 10453733, 11047755, 19185523, 19185524]; ALDH9A1 [PMID 7180843, 10453733, 11047755, 19185523, 19185524]; CFAP410 [PMID 340460, 2115809, 2923620, 3338458, 7180843, 8401296 and 8 more]; ENTPD1 [PMID 3081514, 7180843, 19185523, 19185524]; ENTPD3 [PMID 3081514, 7180843, 19185523, 19185524]; ENTPD8 [PMID 3081514, 7180843, 19185523, 19185524]; LEFTY1 [PMID 3597357, 7180843, 9214289, 19185523, 19185524]; MARK1 [PMID 340460, 2115809, 2923620, 3338458, 7180843, 8401296 and 8 more]; PFKL [PMID 340460, 2115809, 2923620, 3338458, 7180843, 8401296 and 8 more]; PFKM [PMID 340460, 2115809, 2923620, 3338458, 7180843, 8401296 and 8 more]; PFKP [PMID 340460, 2115809, 2923620, 3338458, 7180843, 8401296 and 8 more]; PYCR1 [PMID 3597357, 7180843, 9214289, 19185523, 19185524]; PYCR2 [PMID 3597357, 7180843, 9214289, 19185523, 19185524]; PYCR3 [PMID 3597357, 7180843, 9214289, 19185523, 19185524]; VNN1 [PMID 7180843, 10453733, 11047755, 19185523, 19185524]; VNN2 [PMID 7180843, 10453733, 11047755, 19185523, 19185524]; VNN3P [PMID 7180843, 10453733, 11047755, 19185523, 19185524].
NDUFA1 controls consumption of 4-Aminobutanoate [PMID 2925663, 8155713, 8269919, 8786138, 9417993]; 4-ammoniobutanal [PMID 2925663, 8155713, 8269919, 8786138, 9417993]; coenzyme Q10 [PMID 7180843, 9878551, 11695836, 12231006, 12837546, 14741580 and 5 more].
NDUFA1 controls production of 4-Aminobutanoate [PMID 2925663, 8155713, 8269919, 8786138, 9417993]; 4-ammoniobutanal [PMID 2925663, 8155713, 8269919, 8786138, 9417993]; ubiquinol-10 [PMID 7180843, 19185523, 19185524].
NDUFA1 is in a complex with NDUFA10 [PMID 12611891, 14681455, 15317750, 16756485, 16828051, 24344204 and 1 more]; NDUFA11 [PMID 12611891, 14681455, 16756485, 16828051, 24344204, 30030361]; NDUFA12 [PMID 12611891, 14681455, 16756485, 16828051, 24344204, 30030361]; NDUFA13 [PMID 12611891, 14681455, 16756485, 16828051, 24344204, 30030361]; NDUFA2 [PMID 12611891, 14681455, 16756485, 16828051, 24344204, 30030361]; NDUFA3 [PMID 12611891, 14681455, 15317750, 16756485, 16828051, 24344204 and 1 more]; NDUFA4 [PMID 12611891]; NDUFA5 [PMID 12611891, 14681455, 16756485, 16828051, 24344204, 30030361]; NDUFA6 [PMID 12611891, 14681455, 15317750, 16756485, 16828051, 24344204 and 1 more]; NDUFA7 [PMID 12611891, 14681455, 16756485, 16828051, 24344204, 30030361]; NDUFA8 [PMID 12611891, 14681455, 15317750, 16756485, 16828051, 24344204 and 1 more]; NDUFA9 [PMID 12611891, 14681455, 15317750, 16756485, 16828051, 24344204 and 1 more]; NDUFAB1 [PMID 12611891, 14681455, 16756485, 16828051, 24344204, 30030361]; NDUFB1 [PMID 12611891, 14681455, 16756485, 16828051, 24344204, 30030361]; NDUFB10 [PMID 12611891, 14681455, 16756485, 16828051, 24344204, 30030361]; NDUFB2 [PMID 12611891, 14681455, 16756485, 16828051, 24344204, 30030361]; NDUFB3 [PMID 12611891, 14681455, 16756485, 16828051, 24344204, 30030361]; NDUFB4 [PMID 12611891, 14681455, 16756485, 16828051, 24344204, 30030361]; NDUFB5 [PMID 12611891, 14681455, 16756485, 16828051, 24344204, 30030361]; NDUFB6 [PMID 12611891, 14681455, 16756485, 16828051, 24344204, 30030361]; NDUFB7 [PMID 12611891, 14681455, 16756485, 16828051, 24344204, 30030361]; NDUFB8 [PMID 12611891, 14681455, 16756485, 16828051, 24344204, 30030361]; NDUFB9 [PMID 12611891, 14681455, 16756485, 16828051, 24344204, 30030361]; NDUFC1 [PMID 12611891, 14681455, 15317750, 16756485, 16828051, 24344204 and 1 more]; NDUFC2 [PMID 12611891, 14681455, 16756485, 16828051, 24344204, 30030361].
NDUFA1 is in a complex with NDUFS1 [PMID 12611891, 14681455, 16756485, 16828051, 24344204, 30030361]; NDUFS2 [PMID 12611891, 14681455, 16756485, 16828051, 24344204, 30030361]; NDUFS3 [PMID 12611891, 14681455, 16756485, 16828051, 24344204, 30030361]; NDUFS4 [PMID 12611891, 14681455, 16756485, 16828051, 24344204, 30030361]; NDUFS5 [PMID 12611891, 14681455, 15317750, 16756485, 16828051, 24344204 and 1 more]; NDUFS6 [PMID 12611891, 14681455, 16756485, 16828051, 24344204, 30030361]; NDUFS7 [PMID 12611891, 14681455, 16756485, 16828051, 24344204, 30030361]; NDUFS8 [PMID 12611891, 14681455, 16756485, 16828051, 24344204, 30030361]; NDUFV1 [PMID 12611891, 14681455, 16756485, 16828051, 24344204, 30030361]; NDUFV2 [PMID 12611891, 14681455, 16756485, 16828051, 24344204, 30030361]; NDUFV3 [PMID 12611891, 14681455, 16756485, 16828051, 24344204, 30030361]; TUSC3.